Reaction: H+ + NADPH + O2 + m-Methylbenzoate <-> H2O + NADP+ + 4-Hydroxy-3-methylbenzoic acid (SABIO-RK)

Aspergillus niger: benzoate 4-monooxygenase (EC 1.14.14.92), bphA (A2QTW5). Source: Purification and characterization of benzoate-para-hydroxylase, a cytochrome P450 (CYP53A1), from Aspergillus niger (PMID 11594739).
  m-Methylbenzoate + NADPH + H+ + O2 => NADP+ + H2O + 4-Hydroxy-3-methylbenzoic acid